# hsa-miR-4714-3p

Organism: Homo sapiens
Source: miRTarBase
Content: experimentally tested microRNA to target interactions; genes are those of the organism named

Weak evidence from HITS-CLIP, PMID 19536157 (7):
- DDX47 (DEAD-box helicase 47)
- DMRTB1 (DMRT like family B with proline rich C-terminal 1)
- FSTL3 (follistatin like 3)
- MLXIP (MLX interacting protein)
- RPL37 (ribosomal protein L37)
- SEC31B (SEC31 homolog B, COPII component)
- TMEM132E-DT (TMEM132E divergent transcript)

Weak evidence from HITS-CLIP, PMID 21572407 (1):
PGM3

Weak evidence from HITS-CLIP, PMID 23313552 (9):
- CD46 (CD46 molecule)
- CEMIP2 (cell migration inducing hyaluronidase 2)
- ETV3 (ETS variant transcription factor 3)
- GPR137C (G protein-coupled receptor 137C)
- INSIG1 (insulin induced gene 1)
- NR3C1 (nuclear receptor subfamily 3 group C member 1)
- SOD2 (superoxide dismutase 2)
- TXNRD1 (thioredoxin reductase 1)
- VBP1 (VHL binding protein 1)

Weak evidence from HITS-CLIP, PMID 23824327 (23):
PLCL1, RNF135, RAB36, LRRC3C, ZNF417, LAX1, MRNIP, BDP1, UBXN2A, MCCC2, RABGAP1L, MIS18A, DCTN5, POFUT4, SETBP1, SEMA5A, DRAXIN, ATP1A2, CTNS, OR6A2, GJD3, VPS41, RTP4

Weak evidence from PAR-CLIP, HITS-CLIP, PMID 21572407 (1):
- SPRY1 (sprouty RTK signaling antagonist 1)

Weak evidence from PAR-CLIP, PMID 20371350 (5):
- AADACL3 (arylacetamide deacetylase like 3)
- FOXO3 (forkhead box O3)
- GALNT8 (polypeptide N-acetylgalactosaminyltransferase 8)
- GAN (gigaxonin)
- PAPLN (papilin, proteoglycan like sulfated glycoprotein)

Weak evidence from PAR-CLIP, PMID 21572407 (6):
MBNL1 BCAS4 PAFAH1B2 ZNF275 SLC25A45 CEP89

Weak evidence from PAR-CLIP, PMID 22012620 (7):
SV2B, UTRN, ENPP6, RAPGEF3, CENPA, BUB1, VPS4A

Weak evidence from PAR-CLIP, PMID 22100165 (4):
- DENND4C (DENN domain containing 4C)
- MTHFD1 (methylenetetrahydrofolate dehydrogenase, cyclohydrolase and formyltetrahydrofolate synthetase 1)
- PPP3R1 (protein phosphatase 3 regulatory subunit B, alpha)
- RBM7 (RNA binding motif protein 7)

Weak evidence from PAR-CLIP, PMID 22291592 (1):
PPIP5K2

Weak evidence from PAR-CLIP, PMID 23446348 (5):
- ANKEF1 (ankyrin repeat and EF-hand domain containing 1)
- FBXO17 (F-box protein 17)
- LRRC55 (leucine rich repeat containing 55)
- MFSD8 (major facilitator superfamily domain containing 8)
- OPN5 (opsin 5)

Weak evidence from PAR-CLIP, PMID 23592263 (6):
- CHML (CHM like Rab escort protein)
- COL23A1 (collagen type XXIII alpha 1 chain)
- NUFIP2 (nuclear FMR1 interacting protein 2)
- OTUD4 (OTU deubiquitinase 4)
- ZNF317 (zinc finger protein 317)
- ZNF689 (zinc finger protein 689)

Weak evidence from PAR-CLIP, PMID 24398324 (3):
C6orf120, FRK, PARP15

Weak evidence from PAR-CLIP, PMID 27292025 (8):
ABCG8, CRCP, GJC1, LINC01560, LRRC75A, PCNX2, PMAIP1, TIGAR
